malonaldehyde (Homo sapiens): relations recorded in Recon X
The pairs below are inferred automatically from reactions and complexes. Any citations are for those, not for the pair itself.

malonaldehyde is produced from prostaglandin H2(1-) [PMID 6440597, 6812567, 11097184].
malonaldehyde is used to produce prostaglandin H2(1-) [PMID 6440597, 6812567, 11097184].
malonaldehyde reacts with 12S-HHTrE [PMID 6440597, 6812567, 11097184].